# 1'-hydroxy-gamma-carotene C-4' ketolase
KEGG ortholog K25073
Symbol: cruO

## Reactions catalysed
  1'-Hydroxy-gamma-carotene <=> 1'-Hydroxy-1',2'-dihydro-beta,psi-caroten-4'-one (R12752)

## Pathways
  Carotenoid biosynthesis (map00906)
  Metabolic pathways (map01100)
  Biosynthesis of secondary metabolites (map01110)

## Modules
  Okenone biosynthesis, bacteria, lycopene => okenone (M01043)

## Cross-references
  COG: COG1233

## References
  Vogl K and Bryant DA. Elucidation of the biosynthetic pathway for Okenone in Thiodictyon sp. CAD16 leads to the discovery of two novel carotene ketolases. J Biol Chem 286:38521-32 (2011) doi:10.1074/jbc.M111.280131
